# Phytyl phosphate
KEGG compound C20764

Properties:
* Formula: C20H41O4P
* Exact mass: 376.2742
* Mol weight: 376.51

Reactions:
* CTP + Phytol <=> CDP + Phytyl phosphate (R10659, EC 2.7.1.182)

Classification:
* Lipids > PR  Prenol lipids > PR01 Isoprenoids > PR0104 C20 isoprenoids (diterpenes) > PR010401 Acyclic diterpenoids

Cross-references:
* PubChem: 254741232
* LIPIDMAPS: LMPR0104010007
